Pathway: AMP biosynthesis via de novo pathway
Organism: Methanococcus vannielii (strain ATCC 35089 / DSM 1224 / JCM 13029 / OCM 148 / SB)

Class: Purine metabolism

Sub-pathway: AMP from IMP
Step 1 of 2: Adenylosuccinate synthetase, gene purA (Mevan_0743), UniProt A6UQ77, EC 6.3.4.4
  IMP + L-aspartate + GTP = N(6)-(1,2-dicarboxyethyl)-AMP + GDP + phosphate + 2 H(+) [RHEA:15753]
  Cofactors: Mg(2+)
  Location: Cytoplasm
  Evidence for the pathway: by sequence model
